Organism: Homo sapiens

Regulation collected from pathway and interaction resources:
FOXP3 (Forkhead box protein P3) regulates transcription of [this gene product] [HTRIdb; PMID 20554955]
Binding partners, no direction known: GOLM1 [HuRI, IntAct; PMID 32296183]

Intercellular roles and location: intracellular, receptor, transmembrane

Target: SLC35B2
Identifier: Q8TB61
Protein name: Adenosine 3'-phospho 5'-phosphosulfate transporter 1